Candidate Homo sapiens genes, from OCR of the figure and alias matching: SSD, F2, C2

Caption: Molecular mechanisms contributing to triazole resistance observed in A. fumigatus. The scheme represents an A. fumigatus cell - with particular focus on the nucleus (N), the endoplasmic reticulum (ER), and the plasma membrane (PM), which depicts the most relevant mechanisms of triazole resistance in this fungus. In A. fumigatus, a major role in ergosterol biosynthesis is played by the sterol demethylase CYP51A (a1). The CYP51A gene is regulated positively by the SrbA protein, which activates its expression by binding to two Sterol Regulatory Elements (SRE) in the promoter region. When ergosterol biosynthesis is repressed, the access of SrbA to SREs is prevented by both the CBC complex and the HapX transcription factor binding to regulatory elements located downstream of SREs, resulting in negative regulation of CYP51A expression. The sterol demethylase CYP51A, whose native substrate is eburicol, an intermediate of ergosterol biosynthesis, is the target of azole drugs (a2). As a result, changes in CYP51A sequence or expression are associated with increased MIC to triazoles. Amino acid substitutions in either the ligand binding site or the catalytic site (b1) modulates triazole binding affinity to CYP51A (b2). A different mutation that can be found in combination with SNPs in the CYP51A gene is the presence of tandem repeats (TRs) in the promoter region, resulting in an expansion of the SREs, unimpeded SrbA binding, and ultimately hyper-activation of CYP51A expression (c1). The same outcome was observed in the case of the P88L mutation in the HapE subunit of the CCAAT-binding complex (CBC) complex, which diminishes CBC binding affinity and its negative regulation of CYP51A expression, although this genotype had only been observed in the clinical isolates in which it was first described (d1). In both cases, the increased amount of the CYP51A enzyme prevents saturation by triazoles and sustains ergosterol biosynthesis (c2 and d2). As for other pathogenic fungi, overexpression of either ATP-binding cassettes (ABC) or Major Facilitator Superfamily (MFS) type drug efflux pumps had been observed among triazole-resistant clinical isolates, which prevents the accumulation of active concentration of drug in the cell. In particular, the transcription factor AtrR positively regulates the expression of the ABC transporter CDR1B (d1 and d2). Notably, AtrR is also involved in the positive regulation of CYP51A. A clinically relevant mutation of a different kind is the one affecting the Hmg-CoA reductase encoded by hmg1, which takes part in ergosterol biosynthesis by converting Hmg-CoA into Mevalonate. Hmg1 has a conserved Sterol Sensing Domain (SSD) involved in regulation of sterol biosynthesis. Mutations in the SSD result in a dysregulation of the sterol pathway that eventually translates to an increased cellular ergosterol production and triazole resistance (f1 and f2).
Paper: Aspergillus fumigatus and aspergillosis: From basics to clinics. A. Arastehfar, et al. Stud Mycol. 2021 Sep;100:100115. PMC8131930, F3
Pathway figure: Aspergillus fumigatus and aspergillosis: From basics to clinics
